Regulation of the Hippo pathway in smooth muscle cells
The role of Hippo/yes‐associated protein signalling in vascular remodelling associated with cardiovascular disease. Jinlong He, et al. Br J Pharmacol. 2018 Apr;175(8):1354-1361. PMC5866970, Figure 3

Regulation of the Hippo pathway in smooth muscle cells. Several stimuli, such as mechanical stress, ECM stiffness and TP receptors regulate the Hippo pathway and the nuclear translocation of YAP/TAZ by modulating the activity of Rho GTPases or remodelling the actin cytoskeleton. The target genes of proliferation, phenotypic modulation, migration and apoptosis in smooth muscle cells are regulated by YAP/TAZ, which contribute to the development of aortic aneurysm and pulmonary hypertension.

Text mining of the figure suggests these Homo sapiens genes: CCND1, RHO, CCN1, TGFB2, MYC, MST1
